EC 2.1.1.160: caffeine synthase

Reaction catalysed:
- theobromine + S-adenosyl-L-methionine = caffeine + S-adenosyl-L-homocysteine + H(+)
- 1,7-dimethylxanthine + S-adenosyl-L-methionine = caffeine + S-adenosyl-L-homocysteine + H(+)
- 7-methylxanthine + S-adenosyl-L-methionine = theobromine + S-adenosyl-L-homocysteine + H(+)
Other names: 3N-methyltransferase; dimethylxanthine methyltransferase
Comments:
- Paraxanthine is the best substrate for this enzyme but the paraxanthine pathway is considered to be a minor pathway for caffeine biosynthesis.
Class: Transferases (EC 2.-.-.-) > Transferring one-carbon groups (EC 2.1.-.-) > Methyltransferases (EC 2.1.1.-)
Rhea reactions: 1,7-dimethylxanthine + S-adenosyl-L-methionine = caffeine + S-adenosyl-L-homocysteine + H(+) (RHEA:10280); theobromine + S-adenosyl-L-methionine = caffeine + S-adenosyl-L-homocysteine + H(+) (RHEA:20944); 7-methylxanthine + S-adenosyl-L-methionine = theobromine + S-adenosyl-L-homocysteine + H(+) (RHEA:24604)
Cofactors recorded on its proteins: Mg(2+) (9)
Pathways recorded on its proteins:
- Alkaloid biosynthesis (9)

Swiss-Prot proteins (9 in 6 organisms):
- Camellia crassicolumna (Evergreen tea): TCS1F (A0A0S2PM92)
- Camellia sinensis (Tea plant) (Thea sinensis): TCS1 (Q9FZN8), TCS2 (Q68CM3), TCS1E (A0A0S2PM82)
- Camellia sinensis var. assamica (Assam tea) (Thea assamica): CS (A0A6C0WW38)
- Camellia taliensis (Wild tea) (Thea taliensis): TCS1D (A0A0S2PMA8)
- Coffea arabica (Arabian coffee): DXMT1 (Q8H0D2), DXMT2 (Q8H0D3)
- Coffea canephora (Robusta coffee): DXMT (A4GE70)
